Towards precision oncology in advanced prostate cancer
Towards precision oncology in advanced prostate cancer. Sheng-Yu Ku, et al. Nat Rev Urol. ;16(11):645-654. PMC6858516, Fig. 5 |

Cell cycle machinery is governed by cyclins and cyclin-dependent kinases (CDKs) at different phases. For instance, at the G1 phase, CDK4/6 binds to cyclin D to phosphorylate RB1 to release E2F. This enables E2F, a transcription factor, to relocate onto DNA to drive gene expression, such as those encoding CDK2, cyclin A and cyclin E, to advance cells to S phase. Loss of RB1 and/or amplification of CDKs are more common in metastatic castration-resistant prostate cancer (mCRPC) than in localized prostate cancer. CDK4/6 inhibitors are being tested in clinical trials in RB1 wild-type mCRPC as a monotherapy and in combination with androgen receptor pathway inhibitors.

Automatic matches of the figure's words to Homo sapiens gene names (unchecked): CDK6, CDK4, RB1, CDK2
